Tetrahydrobiopterin in Plasmodium vivax Sal-1
Subsystem of iAM_Pv461, a genome-scale metabolic model of Plasmodium vivax Sal-1. It holds 3 reactions and 2 genes.
The model file names no subsystems; reactions are grouped by the subsystem or pathway that their identifiers have in BiGG, VMH, KEGG or MetaCyc, so a group may be only a fragment of its pathway.

1. 6-pyruvoyltetrahydropterin synthase (PTHPS), EC 4.2.3.12
   2-Amino-4-hydroxy-6-(erythro-1,2,3-trihydroxypropyl)dihydropteridine triphosphate => 6-Pyruvoyl-5,6,7,8-tetrahydropterin + Inorganic triphosphate  (cytosol)
   Genes: PVX_114505

2. Sepiapterin reductase (SPR), EC 1.1.1.153
   6-Pyruvoyl-5,6,7,8-tetrahydropterin + 2 H+ + 2 NADPH => 2 NADP+ + Tetrahydrobiopterin  (cytosol)

3. Tetrahydrobiopterin-4a-carbinolamine dehydratase (THBPT4ACAMDASE)
   Tetrahydrobiopterin-4a-carbinolamine => 6,7-Dihydrobiopterin + H2O  (cytosol)
   Genes: PVX_091092